Organism: Zea mays (Maize)

Member: 15-cis-phytoene desaturase, chloroplastic/chromoplastic, gene PDS1, UniProt P49086, EC 1.3.5.5
  2 a plastoquinone + 15-cis-phytoene = 9,9',15-tri-cis-zeta-carotene + 2 a plastoquinol [RHEA:30287]
  a plastoquinone + 15-cis-phytoene = 15,9'-di-cis-phytofluene + a plastoquinol [RHEA:46152]
  15,9'-di-cis-phytofluene + a plastoquinone = 9,9',15-tri-cis-zeta-carotene + a plastoquinol [RHEA:46156]
  Cofactors: FAD
  Location: Plastid, chloroplast. Plastid, chromoplast. Membrane; Peripheral membrane protein
  Function: Converts phytoene into zeta-carotene via the intermediary of phytofluene by the symmetrical introduction of two double bonds at the C-11 and C-11' positions of phytoene with a concomitant isomerization of two neighboring double bonds at the C9 and C9' positions from trans to cis.
Member: Zeta-carotene desaturase, chloroplastic/chromoplastic, gene ZDS1, UniProt Q9ZTP4, EC 1.3.5.6
  9,9'-di-cis-zeta-carotene + 2 a quinone = 7,7',9,9'-tetra-cis-lycopene + 2 a quinol [RHEA:30955]
  Cofactors: NAD(+), NADP(+), FAD
  Location: Plastid, chloroplast. Plastid, chromoplast
  Function: Catalyzes the conversion of zeta-carotene to lycopene via the intermediary of neurosporene. It carries out two consecutive desaturations (introduction of double bonds) at positions C-7 and C-7'.

Pathway: lycopene biosynthesis (carotenoid biosynthesis) in Zea mays (Maize).
